ZMAT1: innate immunity interactions
Curated in InnateDB. Organism: Homo sapiens.

- ALAS1 interacts with ZMAT1 (physical association). two hybrid, PMID 25416956